# P53alpha-P53beta complex

Organism: Homo sapiens
Source: CORUM
Cell line: MCF cells
Purification: coimmunoprecipitation
Reference: PMID 24926616

p53beta and p53gamma modulate p53alpha transcriptional activity through, at least in part, the formation of DNA-mediated p53alpha/p53beta and p53alpha/p53gamma protein complex (PMID:24926616). P53alpha and P53beta are splice variants of TP53.

Subunits (1):
- TP53 (tumor protein p53): Cellular tumor antigen p53

Synonyms: p53alpha-p53beta complex
